Organism: Homo sapiens

Receptors in cell-cell communication lists:
1. LAMP1 (Lysosome-associated membrane glycoprotein 1): listed by Baccin 2019 (via LIANA), CellTalkDB, Cellinker (via LIANA), LIANA consensus, LRdb, NicheNet v2, OmniPath ligrecextra, Ramilowski 2015, connectomeDB2020, iTALK; secreted ligand; literature supported; PMID 20382373
2. CD63 (CD63 antigen): listed by ConnectomeDB2025, LIANA consensus, NicheNet v2, connectomeDB2020; secreted ligand; inferred from the human pair; PMID 17708745
3. LAMP2 (Lysosome-associated membrane glycoprotein 2): listed by LIANA consensus, NicheNet v2, connectomeDB2020; secreted ligand; PMID 17708745

Ligand: AMELX
Protein name: Amelogenin, X isoform